A KEGG ortholog group

[Functional classification]
  KEGG Orthology (KO) > Not Included in Pathway or Brite > Poorly characterized > General function prediction only

The ortholog described above: putative membrane protein
KEGG ortholog K08983

[Genes in model organisms]
  Pseudomonas aeruginosa PAO1: PA4828
  Synechocystis sp. PCC 6803: slr1186

[Cross-references]
  COG: COG3556
